Drug: Barnidipine (INN)
KEGG drug D07494
Also called: Vasexten (TN)

## Properties
Formula: C27H29N3O6
Exact mass: 491.2056
Mol weight: 491.53

## Efficacy
Antihypertensive, Calcium channel blocker

## Targets
CACNA1-L

## Pathways of the targets
Calcium signaling pathway (hsa04020)
Cardiac muscle contraction (hsa04260)
Adrenergic signaling in cardiomyocytes (hsa04261)
Vascular smooth muscle contraction (hsa04270)

## Metabolism
Enzyme: CYP3A4

## Class
Cardiovascular agent
DG01575  Calcium channel blocker
DG01496  Calcium channel L type blocker
DG03231  Antihypertensive
DG01928  Dihydropyridine calcium channel blocker
Metabolizing enzyme substrate
DG01633  CYP3A/CYP3A4 substrate
DG02913  CYP3A4 substrate

## Classification
Anatomical Therapeutic Chemical (ATC) classification > C CARDIOVASCULAR SYSTEM > C08 CALCIUM CHANNEL BLOCKERS > C08C SELECTIVE CALCIUM CHANNEL BLOCKERS WITH MAINLY VASCULAR EFFECTS > C08CA Dihydropyridine derivatives > C08CA12 Barnidipine
Drug groups > Cardiovascular agent > DG01575  Calcium channel blocker > DG01496  Calcium channel L type blocker > DG00325  Barnidipine
Drug groups > Cardiovascular agent > DG03231  Antihypertensive > DG01928  Dihydropyridine calcium channel blocker > DG00325  Barnidipine
Drug groups > Metabolizing enzyme substrate > DG01633  CYP3A/CYP3A4 substrate > DG02913  CYP3A4 substrate > DG00325  Barnidipine
Target-based classification of drugs > Ion channels > Voltage-gated ion channels > Calcium channels > CACNA1-L
Drug metabolizing enzymes and transporters [br08309.html] > Drug metabolizing enzymes

## Comment
Dihydropyridine derivative
ATC code: C08CA12
Chemical structure group: DG00325
Product (DG00325): D01104<JP>

## Cross-references
CAS: 104713-75-9
PubChem: 51091819
LigandBox: D07494
J-GLOBAL: J316.957J
